Data on one enzyme class from the literature (BRENDA)
Reaction: 11-hydroxyferruginol + 3 [reduced NADPH-hemoprotein reductase] + 3 O2 = carnosic acid + 3 [oxidized NADPH-hemoprotein reductase] + 4 H2O
Substrates and products in Salvia rosmarinus: 11-hydroxyferruginol + 3 [reduced NADPH-hemoprotein reductase] + 3 O2 -> carnosic acid + 3 [oxidized NADPH-hemoprotein reductase] + 4 H2O [Scheler 2016, Ignea 2016]; reaction intermediates are 11,20-dohydroxyferruginol and carnosaldehyde, which itself spontaneously oxidizes to carnosol. The enzyme can also oxidize miltiradiene and ferruginol, the latter leading to pisifieric acid, albeit with much lower efficiency, indicating 11-hydroxyferruginol is their preferred substrate [Scheler 2016]; ferruginol + 3 [reduced NADPH-hemoprotein reductase] + 3 O2 -> pisiferic acid + 3 [oxidized NADPH-hemoprotein reductase] + 4 H2O [Ignea 2016]; CYP76AK6 is a multifunctional enzyme that catalyzes successive oxidation events at C-20 of the labdane skeleton [Ignea 2016]
Cofactors in Salvia rosmarinus: cytochrome P450 [Ignea 2016]
Source tissue in Salvia rosmarinus: trichome (glandular trichome) [Scheler 2016]
Cloning in Salvia rosmarinus: expression in Nicotiana benthamiana leaf [Scheler 2016]
Substrates and products in Salvia pomifera: 11-hydroxyferruginol + 3 [reduced NADPH-hemoprotein reductase] + 3 O2 -> carnosic acid + 3 [oxidized NADPH-hemoprotein reductase] + 4 H2O [Scheler 2016, Ignea 2016]; reaction intermediates are 11,20-dohydroxyferruginol and carnosaldehyde, which itself spontaneously oxidizes to carnosol. The enzyme can also oxidize miltiradiene and ferruginol, the latter leading to pisifieric acid, albeit with much lower efficiency, indicating 11-hydroxyferruginol is their preferred substrate [Scheler 2016]; ferruginol + 3 [reduced NADPH-hemoprotein reductase] + 3 O2 -> pisiferic acid + 3 [oxidized NADPH-hemoprotein reductase] + 4 H2O [Ignea 2016]; CYP76AK6 is a multifunctional enzyme that catalyzes successive oxidation events at C-20 of the labdane skeleton [Ignea 2016]
Cofactors in Salvia pomifera: cytochrome P450 [Ignea 2016]
Source tissue in Salvia pomifera: trichome (glandular trichome) [Ignea 2016]
Substrates and products in Salvia fruticosa: 11-hydroxyferruginol + 3 [reduced NADPH-hemoprotein reductase] + 3 O2 -> carnosic acid + 3 [oxidized NADPH-hemoprotein reductase] + 4 H2O [Scheler 2016]; reaction intermediates are 11,20-dohydroxyferruginol and carnosaldehyde, which itself spontaneously oxidizes to carnosol. The enzyme can also oxidize miltiradiene and ferruginol, thelatter leading to pisifieric acid, albeit with much lower efficiency, indicating 11-hydroxyferruginol is their preferred substrate [Scheler 2016]
Cloning in Salvia fruticosa: expression in Nicotiana benthamiana leaf [Scheler 2016]

Enzyme: EC 1.14.14.61: carnosic acid synthase.
Class: Oxidoreductases > Acting on paired donors, with incorporation or reduction of molecular oxygen > With reduced flavin or flavoprotein as one donor, and incorporation of one atom of oxygen into the other donor
Synonyms: CYP76AK6, CYP76AK7, CYP76AK8
MetaCyc pathways: carnosate bioynthesis
Protein in Salvia rosmarinus: studied in [Scheler 2016, Ignea 2016]
Names used in Salvia rosmarinus: CYP76AK8 [Scheler 2016, Ignea 2016]
Protein in Salvia pomifera: CYP76AK6 (A0A0S1TPC7) [Scheler 2016, Ignea 2016]
Names used in Salvia pomifera: CYP76AK6 [Scheler 2016, Ignea 2016]
Protein in Salvia fruticosa: studied in [Scheler 2016]
Names used in Salvia fruticosa: CYP76AK7 [Scheler 2016]; CYP76AK8 [Scheler 2016]

References:
[Scheler 2016] Scheler, U.; Brandt, W.; Porzel, A.; Rothe, K.; Manzano, D.; Bozic, D.; Papaefthimiou, D.; Balcke, G.; Henning, A.; Lohse, S.; Marillonnet, S.; Kanellis, A.; Ferrer, A.; Tissier, A. Elucidation of the biosynthesis of carnosic acid and its reconstitution in yeast (2016), Nat. Commun., 7, 12942 .
[Ignea 2016] Ignea, C.; Athanasakoglou, A.; Ioannou, E.; Georgantea, P.; Trikka, F.A.; Loupassaki, S.; Roussis, V.; Makris, A.M.; Kampranis, S.C. Carnosic acid biosynthesis elucidated by a synthetic biology platform (2016), Proc. Natl. Acad. Sci. USA, 113, 3681-3686 .